Models of EGFR-ligand dependent pathway and EGFR-ligand independent pathway in EIS cells
Ligand-Independent EGFR Activation by Anchorage-Stimulated Src Promotes Cancer Cell Proliferation and Cetuximab Resistance via ErbB3 Phosphorylation. Masami Nozaki, et al. Cancers (Basel). 2019 Oct;11(10):1552. PMC6826992, F9

Models of EGFR-ligand dependent pathway and EGFR-ligand independent pathway in EIS cells. (A) In the EGFR-ligand dependent pathway, proliferation is promoted via ERK/cyclin D1 by EGFR activated by the binding of an EGFR-ligand and EGFR. The activity of FAK or sheddase may be involved in EGFR phosphorylation. (B) In the EGFR-ligand independent pathway, EGFR transactivated via Src by cell-substratum adhesion phosphorylates ErbB3 and promotes proliferation via AKT.

Possible Homo sapiens genes, matched automatically to the figure's text: EGFR, SRC, ERBB3
